Relations of Homo sapiens SNORA52 in Comparative Toxicogenomics Database, through Pathway Commons

SNORA52 is affected by bisphenol A [PMID 30903817]; cisplatin [PMID 27392435].